Organism: Homo sapiens
Modification: desumoylation

Substrates and sites (the sources may list a subunit or partner of the modifying enzyme):
1. AKT1: Lys276 [SIGNOR; PMID 23884910]

Enzyme: SENP1
Protein name: Sentrin-specific protease 1